A KEGG ortholog group

Pathways
- MAPK signaling pathway (map04010)
- Apoptosis - fly (map04214)
- Hippo signaling pathway (map04390)
- Hippo signaling pathway - fly (map04391)
- Hippo signaling pathway - multiple species (map04392)
- Cadherin signaling (map04519)

Functional classification
- KEGG Orthology (KO) > Brite Hierarchies > Protein families: metabolism > Protein kinases
- Protein kinases > Serine/threonine kinases: STE group > STE20 family

This ortholog is serine/threonine kinase 3.
KEGG ortholog K04412
Symbol: STK3, MST2

Genes in model organisms
- Homo sapiens (human): STK3
- Mus musculus (house mouse): Stk3
- Drosophila melanogaster (fruit fly): hpo
- Caenorhabditis elegans (nematode): cst-2, cst-1
- Rattus norvegicus (rat): Stk3
- Danio rerio (zebrafish): stk3

References
- Chan EH et al. The Ste20-like kinase Mst2 activates the human large tumor suppressor kinase Lats1. Oncogene 24:2076-86 (2005) doi:10.1038/sj.onc.1208445
- Udan RS et al. Hippo promotes proliferation arrest and apoptosis in the Salvador/Warts pathway. Nat Cell Biol 5:914-20 (2003) doi:10.1038/ncb1050
- Creasy CL and Chernoff J. Cloning and characterization of a member of the MST subfamily of Ste20-like kinases. Gene 167:303-6 (1995) PMID:8566796
